Computational Reconstruction of NFKB Pathway Interaction Mechanisms during Prostate Cancer
Computational Reconstruction of NFκB Pathway Interaction Mechanisms during Prostate Cancer. Daniela Börnigen, et al. PLoS Comput Biol. 2016 Apr;12(4):e1004820. PMC4831844, Fig 2

(A) A pathway of putative molecular activities surrounding NFκB as predicted by our computational framework (): the pathway results from a genome-wide functional interaction specific to the NFκB pathway in human prostate cancer and contains 50 genes connected by 112 mechanism-specific interactions. To generate this novel NFκB pathway, we extracted a high-confidence subnetwork from the genome-wide functional interaction network (see ) around 18 query genes in total (blue type), including five NFκB complex genes (NFκB1, NFκB2, REL, RELA, RELB), five NFκB specific inhibitors (NFκBIA, NFκBIE, IκBKB, IκBKG, CHUK), and eight genes found to be differentially expressed between lethal and indolent prostate cancer (). (B) We recovered all known molecular interaction mechanisms between NFκB complex members and their inhibitors ().

Automatic matches of the figure's words to Homo sapiens gene names (unchecked): SNAI1, RELA, STX11, IER2, AREG, BMP2, RRAD, IRF1, PTGS2, PFKFB3, PTX3, LIF, GPR17, CXCL3
